# PTEN/PI3K-Akt signaling pathway
Organism: Homo sapiens
Source: CPAD, pathway

Members (3):
NOTCH1, TREM2, XIAP